Curated chemical-gene interactions, Comparative Toxicogenomics Database
Organism: Mus musculus

Effects on cell and tissue processes:
- the compound results in decreased cellular metabolic process, in Neural Stem Cells (PMID 30808901)

Compound: Triacetin (MeSH D014215)
